Reaction: UDP (MNXM1102130) + G13023 (MNXM13315) = UDP-N-acetyl-D-galactosamine (MNXM730213) + G00025 (MNXM739585)
Not balanced or not checked.
Compounds:
- UDP (MNXM1102130; keggG:G10619)
- G13023 (MNXM13315; keggG:G13023)
- UDP-N-acetyl-D-galactosamine (MNXM730213; keggG:G10611)
- G00025 (MNXM739585; keggG:G00025)

The same reaction in each source database:
- KEGG: UDP-N-acetyl-D-galactosamine + G00025 <=> UDP + G13023

Names: protein O-mannose beta-1,3-N-acetylgalactosaminyltransferase
EC numbers: 2.4.1.313 (protein O-mannose beta-1,3-N-acetylgalactosaminyltransferase)
Source identifiers: KEGG R07614
MetaNetX MNXR111216
